# YdcR regulon

Organism: Acinetobacter sp. ADP1
Source: RegPrecise 3
Regulator type: Transcription factor
Size: 1 genes in 1 operons
Method: comparative genomics reconstruction; positions are relative to the first gene's start codon

Regulated operons:
- AB57_1669. Site: AACTGTTATAGTTTT-(9)-GACTGTTTCTATTTT at -107 (score 9.7). Genes: AB57_1669 (ACIAD2031): hypothetical protein.

Regulator family: GntR/MocR
Regulator locus tag: ACIAD2032
Regulog: YdcR - Moraxellaceae
